Pathway figure: First Multi-Organ Full-Length Transcriptome of Tree Fern Alsophila spinulosa Highlights the Stress-Resistant and Light-Adapted Genes
Paper: First Multi-Organ Full-Length Transcriptome of Tree Fern Alsophila spinulosa Highlights the Stress-Resistant and Light-Adapted Genes. Yongfeng Hong, et al. Front Genet. 2021;12:784546. PMC8854977, F7

Caption: The CRY signaling pathway and ABA biosynthesis and signaling pathway. (A) Expression profiles of CRY-regulated stomatal opening-related genes. (B) Expression profiles of proton atpase genes; (C) Expression profiles of ion channel and transporter genes involved in stomatal movement. The P in parentheses indicates the ion channel/transporter located at the plasma membrane. The T in parentheses indicates the ion channel/transporter located at tonoplast. (D) Expression profiles of genes in ABA biosynthesis and signal transduction pathway. Arrows inside the heatmap indicate the up/downregulated genes in rachis/pinna versus root.
